# menH, 2-succinyl-6-hydroxy-2,4-cyclohexadiene-1-carboxylate synthase (Escherichia coli K-12)

Lipid-related gene in the LIPID MAPS Proteome Database (LMP007679). Gene ID 946736. UniProt P37355.

Synonyms: ECK2257; JW2258; yfbB
Summary: MenH catalyzes the third step in the menaquinone biosynthesis pathway, a proton abstraction reaction that results in 2,5-elimination of pyruvate from FRAME: [More information is available at EcoCyc: EG12438].
Biophysicochemical Properties: Kinetic parameters: KM=10.1 uM for SEPHCHC (at 25 degrees Celsius and pH 7) {ECO:0000269 PubMed:18284213};
Catalytic Activity: 5-enolpyruvoyl-6-hydroxy-2-succinylcyclohex-3- ene-1-carboxylate = (1R,6R)-6-hydroxy-2-succinylcyclohexa-2,4- diene-1-carboxylate + pyruvate. {ECO:0000255 HAMAP-Rule:MF_01660, ECO:0000269 PubMed:18284213}.
Function: Catalyzes a proton abstraction reaction that results in 2,5-elimination of pyruvate from 2-succinyl-5-enolpyruvyl-6- hydroxy-3-cyclohexene-1-carboxylate (SEPHCHC) and the formation of 2-succinyl-6-hydroxy-2,4-cyclohexadiene-1-carboxylate (SHCHC). Is also able to catalyze the hydrolysis of the thioester bond in palmitoyl-CoA in vitro. {ECO:0000269 PubMed:15808744, ECO:0000269 PubMed:18284213}.
Pathway: Quinol/quinone metabolism; 1,4-dihydroxy-2-naphthoate biosynthesis; 1,4-dihydroxy-2-naphthoate from chorismate: step 3/7. {ECO:0000255 HAMAP-Rule:MF_01660}.
Pathway: Quinol/quinone metabolism; menaquinone biosynthesis. {ECO:0000255 HAMAP-Rule:MF_01660}.
Similarity: Belongs to the AB hydrolase superfamily. MenH family. {ECO:0000255 HAMAP-Rule:MF_01660, ECO:0000305}.
Subunit: Monomer. {ECO:0000255 HAMAP-Rule:MF_01660, ECO:0000269 PubMed:18284213}.
KEGG pathways: Biosynthesis of secondary metabolites; Metabolic pathways; Ubiquinone and other terpenoid-quinone biosynthesis
BioCyc pathways: 1,4-dihydroxy-2-naphthoate biosynthesis I; superpathway of chorismate metabolism; superpathway of demethylmenaquinol-8 biosynthesis; superpathway of menaquinol-8 biosynthesis I
GO function: 2-succinyl-6-hydroxy-2,4-cyclohexadiene-1-carboxylate synthase activity (IDA)
GO process: menaquinone biosynthetic process (IDA)
Domains: Alpha/Beta hydrolase fold; SHCHC_synthase_MenH